Candidate Homo sapiens genes, from OCR of the figure and alias matching: AFAP1-AS1, APC, CTNNB1

Caption: Diagrammatic sketch of molecular mechanism.
Paper: AFAP1-AS1 Promotes Epithelial-Mesenchymal Transition and Tumorigenesis Through Wnt/β-Catenin Signaling Pathway in Triple-Negative Breast Cancer. Kaiming Zhang, et al. Front Pharmacol. 2018;9:1248. PMC6250734, F8
Pathway figure: Diagrammatic sketch of molecular mechanism
